An enzyme

Reaction:
* [pyruvate, water dikinase] phosphate + phosphate = [pyruvate, water dikinase] + diphosphate

Substrates:
* [pyruvate, water dikinase] phosphate; phosphate

Products:
* [pyruvate, water dikinase]; diphosphate

This enzyme is [pyruvate, water dikinase]-phosphate phosphotransferase.
EC 2.7.4.28
Class: Transferases > Transferring phosphorus-containing groups > Phosphotransferases with a phosphate group as acceptor
Systematic name: [pyruvate, water dikinase]-phosphate:phosphate phosphotransferase
Also called: PSRP (ambiguous)

Comment:
* The enzyme from the bacterium Escherichia coli is bifunctional and catalyses both the phosphorylation and dephosphorylation of EC 2.7.9.2, pyruvate, water dikinase. cf. EC 2.7.11.33, [pyruvate, water dikinase] kinase [1].

Orthologs:
* [pyruvate, water dikinase]-phosphate phosphotransferase / [pyruvate, water dikinase] kinase (ppsR, K09773): E. coli ppsR

History:
* EC 2.7.4.28 created 2012

References:
* Burnell JN. Cloning and characterization of Escherichia coli DUF299: a bifunctional ADP-dependent kinase--Pi-dependent pyrophosphorylase from bacteria. BMC Biochem 11:1 (2010) PMID:20044937
